Pathway figure: LncRNA NR2F1‐AS1 promoting breast cancer angiogenesis through IGF‐1/IGF‐1R/ERK pathway via sponging miRNA‐338‐3p
Paper: lncRNA NR2F1‐AS1 promotes breast cancer angiogenesis through activating IGF‐1/IGF‐1R/ERK pathway. Qi Zhang, et al. J Cell Mol Med. 2020 Jul;24(14):8236-8247. PMC7348140, F6
Text mining of the figure suggests these Homo sapiens genes: NR2F1-AS1, IGF1, IGF1R

Caption: Schematic diagram of lncRNA NR2F1‐AS1 promoting breast cancer angiogenesis through IGF‐1/IGF‐1R/ERK pathway via sponging miRNA‐338‐3p
